# AQP1 homotetramer

Organism: Homo sapiens
Source: CORUM
Cell line: erythrocyte
Purification: electron microscopy
Reference: PMID 7693713

Subunits (1):
- AQP1 (aquaporin 1 (Colton blood group)): Aquaporin-1; 4 copies

Synonyms: Aquaporin complex
Functions: water transmembrane transporter activity; water transport
